RTG2 regulon
Saccharomyces cerevisiae S288c, YEASTRACT+

Systematic name: YGL252C
Product: Rtg2p
Targets: 5 genes: 1 with DNA binding evidence, 5 with expression evidence, 1 with both
Sign: positive means that the factor raises the gene's expression

EMSA (direct evidence; Liu 1999, PMID 10490611). Strain PSY142. Condition: rho+ cells cultivated in YNB 5% glucose + 0.01% glutamate. Genes bound (1):
CIT1

Northern blot - wt vs TF mutant (indirect evidence; Liu 1999, PMID 10490611). Strain PSY142. Condition: rho0 cells cultivated in YP medium with 2% raffinose. Genes positively regulated (5):
CIT2, ACO1, IDH1, CIT1, IDH2

lacZ - wt vs TF mutant (indirect evidence; Liu 1999, PMID 10490611). Strain PSY142. Condition: rho0 cells cultivated in YP medium with 2% raffinose. Genes positively regulated (1):
CIT1

lacZ - wt vs TF mutant (indirect evidence; Liu 1999, PMID 10490611). Strain PSY142. Condition: rho0 cells cultivated in YP medium with 5% glucose. Genes positively regulated (1):
CIT1

lacZ - wt vs TF mutant (indirect evidence; Liu 1999, PMID 10490611). Strain PSY142. Condition: rho+ cells cultivated in YP medium with 5% glucose. Genes positively regulated (1):
CIT1
